Pathway figure: The major sources of reactive oxygen species (ROS) in the cell and the corresponding inhibitors of those sites
Paper: Targeting the Redox Landscape in Cancer Therapy. Dilip Narayanan, et al. Cancers (Basel). 2020 Jul;12(7):1706. PMC7407119, F1
Text mining of the figure suggests these Homo sapiens genes: NOX4, DHODH, ERO1A

Caption: Schematic overview of the major sources of reactive oxygen species (ROS) in the cell and the corresponding inhibitors of those sites. The mitochondrial electron transport chain (ETC) complexes I, II and III generate ROS directly, whereas complex IV is the rate-determing step of the ETC. Other enzymes that produce ROS in the mitochondria are dihydroorotate dehydrogenase (DHODH), glycerol-3-phosphate dehydrogenase 2 (mGPDH or GPDH2) and monoamine oxidase (MAO). The endoplasmic reticulum (ER) comprises several sites of ROS production, such as NADPH oxidase 4 (NOX4) and the Ero1α-PDI oxidative protein folding pathway (Ero1α, ER oxidoreductin 1α; PDI, protein disulfide isomerase). Peroxisomes are another major source of cellular ROS production due to the activity of xanthine oxidase (XO) and NADPH oxidase 2 (NOX2). Names of pharmaceutical and experimental inhibitors are presented and the corresponding target sites of ROS production are indicated by red lines.
